Curated chemical-gene interactions, Comparative Toxicogenomics Database
Organism: Mus musculus

Effects on cell and tissue processes:
- [2-chloroethyl ethyl sulfide affects metabolic process] which results in increased abundance of the compound, in Plasma (PMID 34534560)

Compound: galactonic acid (MeSH C012991)
